C-type lectin domain family 5 member A (gene CLEC5A, UniProt Q9NY25, HMDBP07591, locus 7q33); also called C-type lectin superfamily member 5, MDL-1, Myeloid DAP12-associating lectin 1

Organism: Homo sapiens
Location: Membrane; Single-pass type II membrane protein (Probable)
General function: Involved in binding
Specific function: May be involved in proinflammatory activation of myeloid cells via TYROBP-mediated signaling in a calcium-dependent manner
Domains: Lectin_C (PF00059)

Associated metabolites:
Calcium

Gene Ontology:
Function: binding

References:
PMID 15489334, PMID 12853948, PMID 10449773